# probable transcriptional regulator (PA3174)

Organism: Pseudomonas aeruginosa PAO1
Location: Cytoplasmic
General function: regulation of transcription, DNA-templated, transcription, DNA-templated, histidine catabolic process
Specific function: DNA binding

## Gene Ontology
Function: DNA binding
Process: regulation of transcription, DNA-templated; transcription, DNA-templated; histidine catabolic process